# 4-formylbenzenesulfonate dehydrogenase
EC 1.2.1.62
Class: Oxidoreductases > Acting on the aldehyde or oxo group of donors > With NAD+ or NADP+ as acceptor
Systematic name: 4-formylbenzenesulfonate:NAD+ oxidoreductase

[Reaction]
- 4-formylbenzenesulfonate + NAD+ + H2O = 4-sulfobenzoate + NADH + 2 H+

[Reactions in KEGG]
- 4-Sulfobenzaldehyde + NAD+ + H2O <=> 4-Sulfobenzoate + NADH + H+ (R05272)

[Substrates]
- 4-formylbenzenesulfonate; NAD+; H2O

[Products]
- 4-sulfobenzoate; NADH; H+

[Pathways]
- Toluene degradation (map00623)
- Microbial metabolism in diverse environments (map01120)

[Comment]
- Involved in the toluene-4-sulfonate degradation pathway.

[Orthologs]
- 4-formylbenzenesulfonate dehydrogenase (tsaC1, K19630)

[History]
- EC 1.2.1.62 created 2000

[References]
- Junker F et al. Degradative pathways for p-toluenecarboxylate and p-toluenesulfonate and their multicomponent oxygenases in Comamonas testosteroni strains PSB-4 and T-2. Microbiology 142 ( Pt 9):2419-27 (1996) PMID:8828208
- Junker F et al. Characterization of the p-toluenesulfonate operon tsaMBCD and tsaR in Comamonas testosteroni T-2. J Bacteriol 179:919-27 (1997) PMID:9006050
